Organism: Lactobacillus fermentum IFO 3956
Source: RegPrecise 3
Regulator type: RNA regulatory element
Size: 1 genes in 1 operons
Method: comparative genomics reconstruction; positions are relative to the first gene's start codon

Regulated operons:
Operon rplS
  Element: AACGGTATTCCGCTG... at -59 (score 25.9)
  rplS (LAF_1219): LSU ribosomal protein L19p

Regulon: L19_leader regulon
Biological process: Ribosome biogenesis
Regulator family: RF00556
Regulog: L19_leader - Lactobacillaceae
